Automatic matches of the figure's words to Homo sapiens gene names (unchecked): VCAM1, NFKB1, TNF, MMP23B, MMP9, MMP8, MMP15, MMP10, MMP11, MMP12, MMP3, MMP14, MMP16, MMP17, MMP27, MMP25, MMP28, MMP20, MMP7, MMP13, IL6, MMP1, CCL2, MMP24, MMP19, MMP21, MMP2

Caption: Overview of NF-κB–IL-6 in the major regulated steps in vascular inflammation. A variety of pro-inflammatory agonists activate resident VSMCs, fibroblasts, and endothelial cells via the NF-κB transcription factor, including TNF, local and systemic Ang II production, and CD40 ligands, sCD40 and CD145, advanced glycation end-products, and oxidized LDL. Downstream, activated NF-κB coordinates the expression of monocyte adhesion proteins, including VCAM-1 and ICAM-1. Circulating monocytes enter the vessel wall either from ‘inside-out’ via endothelial cell interaction, or from ‘outside-in’ via the adventitial vaso vasorum. Monocyte chemotaxis is controlled by NF-κB-inducing expression of MCP-1, GM-CSF, and other chemokines. Monocyte activation is controlled by local IL-6 production. IL-6 acts through trans-signalling and trans-membrane signalling result in monocyte activation (MMP expression) and ROS resistance. Enhanced monocytic interaction with adventitial fibroblasts produce an amplification loop, enhancing MCP-1 and IL-6 production. Activated monocyte/macrophages oxidize cholesterol, release ROS, and matrix metalloproteinases to produce ECM remodelling that contribute to vascular pathology.
Paper: The nuclear factor-κB–interleukin-6 signalling pathway mediating vascular inflammation. Allan R. Brasier. Cardiovasc Res. 2010 May 1;86(2):211-218. PMC2912657, F2
Pathway figure: NFKB–IL-6 in the major regulated steps in vascular inflammation
